Relations of Homo sapiens AZIN2 in Comparative Toxicogenomics Database, through Pathway Commons
Pathway Commons computed the links between genes from records about chemicals. Many just mean that two genes share a chemical or a treatment in the cited papers.

AZIN2 has its expression controlled by INS [PMID 28628672]; TGFB1 [PMID 30165855].
AZIN2 is affected by 17beta-estradiol [PMID 30165855]; 3-isobutyl-1-methyl-7H-xanthine [PMID 28628672]; 5-aza-2'-deoxycytidine [PMID 23300844]; CGP 52608 [PMID 28238834]; N(alpha)-methyl-L-tryptophan [PMID 31054353]; S-(1,2-dichlorovinyl)-L-cysteine [PMID 35811015]; acrylamide [PMID 32763439]; all-trans-retinoic acid [PMID 23724009, 33167477]; aristolochic acid A [PMID 33212167]; benzo[a]pyrene [PMID 27901495]; bisphenol A [PMID 31601247]; bisphenol F [PMID 28628672]; cisplatin [PMID 23300844]; clothianidin [PMID 29044138]; dexamethasone [PMID 25047013, 28628672]; doxorubicin [PMID 29803840]; indometacin [PMID 28628672]; lipopolysaccharide [PMID 35811015]; paracetamol [PMID 25704631, 29067470]; sodium arsenite [PMID 28595984]; temozolomide [PMID 31758290]; trichostatin A [PMID 28542535]; urethane [PMID 28818685]; valproic acid [PMID 29154799].
AZIN2 is in a complex with RORA.